Target: KDM3A
Organism: Homo sapiens
Identifier: Q9Y4C1
Protein name: Lysine-specific demethylase 3A

Regulation collected from pathway and interaction resources:
PRKACA (cAMP-dependent protein kinase catalytic subunit alpha) acts on KDM3A [PhosphoSite, iPTMnet; PMID 25948511, 29674659, 34321328]
TNK2 (Activated CDC42 kinase 1) inhibits KDM3A [PhosphoSite, SIGNOR, Sparser, iPTMnet; PMID 25148682, 32354028]
JAK2 (Tyrosine-protein kinase JAK2) activates KDM3A [SIGNOR; PMID 30377265]
RPS6KA5 (Ribosomal protein S6 kinase alpha-5) acts on KDM3A [PhosphoSite, REACH, RLIMS-P; PMID 25535969]
HIF1A (Hypoxia-inducible factor 1-alpha) induces transcription of KDM3A [DoRothEA-A, ExTRI, HTRIdb, PAZAR, SIGNOR, TFe, DoRothEA confidence A; PMID 18538129, 19828020, 22318714, 32938217]
CREB1 (Cyclic AMP-responsive element-binding protein 1) induces transcription of KDM3A [ExTRI, NTNU.Curated; PMID 22820505]
E2F6 (Transcription factor E2F6) induces transcription of KDM3A [HTRI, HTRIdb, DoRothEA confidence D; PMID 12909625]
EPAS1 (Endothelial PAS domain-containing protein 1) induces transcription of KDM3A [ReMap, SIGNOR, DoRothEA confidence D; PMID 32938217]
NANOGP8 (Homeobox protein NANOGP8) represses transcription of KDM3A [SIGNOR; PMID 23918801]
POU5F1 (POU domain, class 5, transcription factor 1) induces transcription of KDM3A [ExTRI, NTNU.Curated; PMID 17938240]
hsa-miR-155-5p targets the mRNA of KDM3A [miRTarBase; PMID 21541331]
hsa-miR-22-3p targets the mRNA of KDM3A [miRTarBase; PMID 31755219]
hsa-miR-335* targets the mRNA of KDM3A [miRTarBase; PMID 33888871]
hsa-miR-627-5p targets the mRNA of KDM3A [miRTarBase; PMID 23619147]
Phosphorylation at Ser264 by RPS6KA5 [PhosphoSite, REACH, RLIMS-P; PMID 25535969]
Phosphorylation at Ser265 by PRKACA [PhosphoSite]
Phosphorylation at Tyr1101 by JAK2 [SIGNOR; PMID 30377265]
Phosphorylation at Tyr1114 by TNK2 [PhosphoSite, SIGNOR, Sparser; PMID 32354028, 25148682]

Intercellular roles and location: intracellular, receptor
NetPath pathways: Androgen receptor (AR)